L-phenylalanine degradation V

Organisms with evidence: Chlamydomonas reinhardtii, Physcomitrium patens
Source: MetaCyc

Identifier: PWY-7158
Pathway class: L-phenylalanine Degradation
Expected taxonomic range: Viridiplantae

Reaction steps:
1. L-phenylalanine + an N10-formyltetrahydrofolate + oxygen => 4a-hydroxy-N10-formyltetrahydrofolate + L-tyrosine (EC 1.14.16.1; RXN-13907)
   enzyme: phenylalanine hydroxylase [Chlamydomonas reinhardtii], encoded by PAH (CHLRE_01g029250v5)
   enzyme: phenylalanine hydroxylase [Physcomitrella patens], encoded by PAH (PHYPA_011502); inhibited by o-phenanthroline; located in chloroplast
   follows step 3
2. 4a-hydroxy-N10-formyltetrahydrofolate => an N10-formyl-7,8-dihydrofolate + H2O (EC 4.2.1.96; RXN-13908)
   enzyme: pterin-4alpha-carbinolamine dehydratase [Chlamydomonas reinhardtii], encoded by Cr-1 (A8IT23)
   enzyme: pterin-4alpha-carbinolamine dehydratase, gene not recorded
   enzyme: pterin-4alpha-carbinolamine dehydratase [Physcomitrella patens], encoded by Pp-1
3. an N10-formyl-7,8-dihydrofolate + NADH + H+ => an N10-formyltetrahydrofolate + NAD+ (EC 1.5.1.34; RXN-13909)
   no enzyme is linked to this step in the database

Genes (3): PAH, Cr-1, Pp-1
